Text mining of the figure suggests these Homo sapiens genes: WNT5A, DAAM1, NOS1AP, RHOA, ROCK1

Caption: Protein complexes assembled around the Wnt/PCP-specific scaffolds Vangl and Pk are implicated in tumor progression. The Vangl-Scribble-NOS1AP complex promotes cancer cell migration, and the Vangl-p62/SQSTM1 complex promotes cancer cell proliferation and migration. Conversely, the Vangl-Nrdp1 complex negatively regulates Wnt/PCP signaling and impairs cancer cell migration. Pk1 modulates cancer cell migration through complexes with mTORC2 or RhoA GAPs.
Paper: Cellular and Molecular Mechanisms Underlying Planar Cell Polarity Pathway Contributions to Cancer Malignancy. Kacey VanderVorst, et al. Semin Cell Dev Biol. 2018 Sep;81:78-87. PMC5934344, Figure 3
Pathway figure: Cellular and Molecular Mechanisms Underlying Planar Cell Polarity Pathway Contributions to Cancer Malignancy.
